Caption: Simplified schematic of the L-arginine/nitric oxide pathway in healthy controls and changes in cystic fibrosis patients, including the low- and high-molecular-mass substrates, inhibitors, reaction products, enzymes. Green arrows indicate changes observed in the pediatric cystic fibrosis patients compared to healthy controls. Arg is metabolized by NOS, to build NO and citrulline (not shown). NO then may function as a signaling molecule and is quickly oxidized to form nitrite and nitrate, which are excreted in urine. The urinary excretion and reabsorption of nitrite is CA dependent. Arg in proteins might be methylated by PRMT to build ADMA or SDMA in proteins, which are released during proteolysis. ADMA is further metabolized by DDAH) to form DMA. DMA is the main metabolite of ADMA excreted in urine, but ADMA can be found in urine as well. ADMA and SDMA both are able to inhibit NOS activity. The Arg/ADMA ratio is a measure of NO synthesis capacity. Abbreviations: ADMA, asymmetric dimethylarginine; Arg, L-arginine; CA, carbonic anhydrase; DDAH, dimethylarginine dimethylaminohydrolase; NO, nitric oxide; NO2, nitrite; NO3, nitrate; NOS, nitric oxide synthase; PRMT, protein-arginine methyl transferase; SDMA; symmetric dimethylarginine. Double arrows indicate reactions might be reversable. The double-arrow on CA indicates that excretion and resorption of nitrite are CA-dependent. Green ellipses indicate enzymes involved in the metabolism. Rectangles indicate products in the Arg/NO metabolism, blue rectangles highlight products in the Arg/NO metabolism, which are considered atherosclerotic risk factors []. Yellow rectangles indicate all other Arg/NO metabolites. A red blunt-ended arrow indicates the inhibition of ADMA on NOS. A violet-marked rectangle indicates excretion, and a light blue rectangle indicates function of the molecule.
Paper: Activated L-Arginine/Nitric Oxide Pathway in Pediatric Cystic Fibrosis and Its Association with Pancreatic Insufficiency, Liver Involvement and Nourishment: An Overview and New Results. Folke Brinkmann, et al. J Clin Med. 2020 Jun;9(6):2012. PMC7356307, F1
Pathway figure: Simplified schematic of the L-arginine/nitric oxide pathway in healthy controls and changes in cystic fibrosis patients, including the low- and high-molecular-mass substrates, inhibitors, reaction products, enzymes
